Text mining of the figure suggests these Homo sapiens genes: AMT, GDA, COMT, CAD

Caption: The key metabolic pathway and regulatory network in mutant ptsd1. (A) Macromolecule degradation and nutrient recycling in mutant ptsd1. (B) Overview of putative phenylpropanoid metabolic pathway involved in anthocyanin and lignin biosynthesis in ptsd1. TCA, tricarboxylic acid cycle; the box includes the critical enzymes comprising the entry pathway. Enzymes coloured in red indicate the highly expressed genes in ptsd1-YS, the heatmaps show the expression profiles between WT-YS (upside) and ptsd1-YS (downside), the figures in the parentheses are the numbers of DEGs. The real lines indicate the direct products, the dotted lines indicate the indirect products and metabolic process. ABCC3, ABC transporter C; GST, glutathione S-transferase; AMT, ammonium transporter; GDA, guanine deaminase; GDH, glutamate decarboxylase; GS, glutamine synthetase; AS, asparagine synthetase; PAL, phenylalanine ammonia-lyase; C4H, cinnamate 4-monooxygenase; 4CL, 4-coumarate-CoA ligase; CHS, chalcone synthase; CHI, chalcone isomerase; F3H, naringenin, 2-oxoglutarate 3-dioxygenase; FLS, flavonol synthase; DFR, dihydroflavonol-4-reductase; ANS, anthocyanidin synthase; UFGT, anthocyanidin 5,3-O-glucosyltransferase; HST, shikimate O-hydroxycinnamoyl- transferase; CCR, cinnamoyl CoA reductase; CAD, cinnamyl alcohol dehydrogenase; CCoAOMT, caffeoyl-CoAO-methyltransferase; COMT, tricetin 3,4,5apos-O- trimethyltransferase; PER, peroxidase; DIR, dirigent protein; LAC, laccase. The detailed information of the DEGs is listed in .
Paper: Enhanced Senescence Process is the Major Factor Stopping Spike Differentiation of Wheat Mutant ptsd1. Zhixin Jiao, et al. Int J Mol Sci. 2019 Sep;20(18):4642. PMC6770497, F8
Pathway figure: Key metabolic pathway and regulatory network in mutant ptsd1
